Reaction: an aromatic primary alcohol (MNXM1107911) + O2 (MNXM735438) = an aromatic aldehyde (MNXM5058) + H2O2 (MNXM732620)
Not balanced or not checked.
Compounds:
- an aromatic primary alcohol (MNXM1107911; metacycM:Aromatic-Primary-Alcohols), CH3O*, charge 0, SMILES [*]CO
- O2 (MNXM735438; chebi:15379), O2, charge 0, SMILES O=O
- an aromatic aldehyde (MNXM5058; chebi:33855), CHO*, charge 0, SMILES [*]C=O
- H2O2 (MNXM732620; chebi:16240), H2O2, charge 0, SMILES [H]OO[H]

The same reaction in each source database:
- MetaCyc: dioxygen + an aromatic primary alcohol => hydrogen peroxide + an aromatic aldehyde

Names: aryl-alcohol oxidase
EC numbers: 1.1.3.7 (aryl-alcohol oxidase)
Source identifiers: MetaCyc ARYL-ALCOHOL-OXIDASE-RXN
MetaNetX MNXR115710
